Category: Porphyrin biosynthesis
Organism: Homo sapiens
Source: UniProt keyword, keyword

Members (7):
ALAD, CPOX, FECH, HMBS, Mgu, PPOX, UROD